MNXR200082: reaction in the MetaNetX namespace

Reaction: 14,15-epoxy-(5Z,8Z,11Z,17Z)-eicosatetraenoate (MNXM33362) + an oxidized flavin (MNXM729100) + H2O (WATER) = (5Z,8Z,11Z,14Z,17Z)-eicosapentaenoate (MNXM727959) + a reduced flavin (MNXM728238) + O2 (MNXM735438)
Not balanced or not checked.
EC numbers: 1.14.14

The same reaction in each source database:
- MetaCyc RXN-23494: (5Z,8Z,11Z,14Z,17Z)-icosapentaenoate + dioxygen + a reduced [NADPH-hemoprotein reductase] => 14(15)-EpETE + H2O + an oxidized [NADPH-hemoprotein reductase]
